Organism: Mannheimia succiniciproducens (strain KCTC 0769BP / MBEL55E)

Member: Bifunctional protein GlmU, gene glmU (MS1949), UniProt Q65R54, EC 2.7.7.23, 2.3.1.157
  alpha-D-glucosamine 1-phosphate + acetyl-CoA = N-acetyl-alpha-D-glucosamine 1-phosphate + CoA + H(+) [RHEA:13725]
  N-acetyl-alpha-D-glucosamine 1-phosphate + UTP + H(+) = UDP-N-acetyl-alpha-D-glucosamine + diphosphate [RHEA:13509]
  Cofactors: Mg(2+)
  Location: Cytoplasm
  Evidence for the pathway: by sequence model
Member: Lipid-A-disaccharide synthase, gene lpxB (MS0422), UniProt Q65VI1, EC 2.4.1.182
  a lipid X + a UDP-2-N,3-O-bis[(3R)-3-hydroxyacyl]-alpha-D-glucosamine = a lipid A disaccharide + UDP + H(+) [RHEA:67828]
  Function: Condensation of UDP-2,3-diacylglucosamine and 2,3-diacylglucosamine-1-phosphate to form lipid A disaccharide, a precursor of lipid A, a phosphorylated glycolipid that anchors the lipopolysaccharide to the outer membrane of the cell.
  Evidence for the pathway: by sequence model
Member: UDP-3-O-acylglucosamine N-acyltransferase, gene lpxD (MS1922), UniProt Q65R81, EC 2.3.1.191
  a UDP-3-O-[(3R)-3-hydroxyacyl]-alpha-D-glucosamine + a (3R)-hydroxyacyl-[ACP] = a UDP-2-N,3-O-bis[(3R)-3-hydroxyacyl]-alpha-D-glucosamine + holo-[ACP] + H(+) [RHEA:53836]
  Evidence for the pathway: by sequence model

Pathway: LPS lipid A biosynthesis (bacterial outer membrane biogenesis) in Mannheimia succiniciproducens (strain KCTC 0769BP / MBEL55E).
